Pathway: thiamine diphosphate biosynthesis
Organism: Cyanidioschyzon merolae (strain NIES-3377 / 10D) (Unicellular red alga)

Class: Cofactor biosynthesis

Member: Thiazole synthase, gene thiG, UniProt Q85G31, EC 2.8.1.10
  [ThiS sulfur-carrier protein]-C-terminal-Gly-aminoethanethioate + 2-iminoacetate + 1-deoxy-D-xylulose 5-phosphate = [ThiS sulfur-carrier protein]-C-terminal Gly-Gly + 2-[(2R,5Z)-2-carboxy-4-methylthiazol-5(2H)-ylidene]ethyl phosphate + 2 H2O + H(+) [RHEA:26297]
  Location: Plastid, chloroplast
  Function: Catalyzes the rearrangement of 1-deoxy-D-xylulose 5-phosphate (DXP) to produce the thiazole phosphate moiety of thiamine. Sulfur is provided by the thiocarboxylate moiety of the carrier protein ThiS. In vitro, sulfur can be provided by H(2)S.
  Evidence for the pathway: by sequence model
